Category: Kallmann syndrome
Organism: Homo sapiens
Source: UniProt keyword, keyword

Members (21):
ANOS1, CHD7, DUSP6, FEZF1, FGF17, FGF8, FGFR1, FLRT3, GNRH1, HS6ST1, IL17RD, NDNF, NSMF, PROK2, PROKR2, SEMA3A, SMCHD1, SOX10, SPRY4, TCF12, WDR11